Pathway figure: Somatic Variants Activating Ras/Raf/Mitogen-Activated Protein Kinase (MAPK) Pathway Genes in Mesial Temporal Lobe Epilepsy
Paper: Contribution of Somatic Ras/Raf/Mitogen-Activated Protein Kinase Variants in the Hippocampus in Drug-Resistant Mesial Temporal Lobe Epilepsy. Sattar Khoshkhoo, et al. JAMA Neurol. 2023 May 1 :e230473. PMC10152377, F1
Possible Homo sapiens genes, matched automatically to the figure's text: GRB2, ELK1, NF1

Caption: Simplified diagram of the Ras/Raf/MAPK signaling pathway, the pathogenic variants discovered in the mesial temporal lobe epilepsy cohort, and their corresponding proteins. GDP indicates guanosine diphosphate; GOF, gain of function; GTP, guanosine triphosphate; LOF, loss of function; RTK, receptor tyrosine kinase.
